Organism: Homo sapiens

Steps (the source gives no order):

Step 1: SERT mediates serotonin uptake
Inputs: Na+ [extracellular region] + Cl- [extracellular region] + 5HT [extracellular region]
Outputs: 5HT [cytosol] + Na+ [cytosol] + Cl- [cytosol]
Catalyst: SLC6A4 [plasma membrane], serotonin:sodium:chloride symporter activity
Serotonin (5HT) is a monoamine neurotransmitter. It's clearance (and therefore termination) from the synaptic cleft is mediated by the sodium- and chloride-dependent serotonin transporter SERT (SLC6A4, aka 5HTT). SERT is encoded by the human gene SLC6A4 and is expressed in the CNS, PNS and platelets (Ramamoorthy et al. 1993, Brenner et al. 2007, Canli & Lesch 2007).
Where:
  5HT = serotonin(1+)
Evidence (PubMed): 7681602, 17726476, 17506858
Leads on, in another pathway, to: MAOA:FAD oxidatively deaminates of 5HT

Step 2: SLC6A4 binds TCAs and SSRIs
Inputs: SLC6A4 [plasma membrane] + TCAs, SSRIs [extracellular region]
Outputs: SLC6A4:TCAs and SSRIs [plasma membrane]
Tricyclic antidepressants (TCAs) are a class of medications that are used primarily as antidepressants. They are named after their 3-ringed chemical structure. Imipramine is the prototypical TCA that was also the first to be marketed in 1957 for the treatment of various depressive states. Other TCAs include amitriptyline, clomipramine, dosulepin, doxepin, and trimipramine. The use of imipramine and other TCAs have decreased in recent decades due to the introduction of the selective serotonin reuptake inhibitors (SSRIs), which have fewer side effects. SSRIs are typically used as antidepressants in the treatment of major depressive disorder, anxiety disorders, and illnesses related to serotonin deficiencies. Marketed SSRIs include citalopram, escitalopram, fluoxetine, fluvoxamine, paroxetine and sertraline.
Both TCAs and SSRIs function by increasing the extracellular levesl of the neurotransmitter serotonin. They achieve this by limiting the reabsorption of serotonin into the presynaptic cell by blocking the sodium-dependent serotinin transporter (SERT), encoded by the SLC6A4 gene (Richelson 1991, Richelson 2001, Barker & Blakely 1996, Richelson 2003, Zhou et al. 2007, Wang et al. 2013).
Where:
  TCAs, SSRIs = any of Endep®, amoxapine, citalopram, clomipramine, dapoxetine, desipramine, desvenlafaxine, dosulepin, doxepin, duloxetine, escitalopram, fluoxetine, U-23000, imipramine, levomilnacipran, lofepramine, milnacipran, BMY-13754, nortriptyline, paroxetine, protriptyline, sertraline, trimipramine, venlafaxine, vilazodone, Lu AA21004
  Endep® = amitriptyline [Guide to Pharmacology:200]
  amoxapine = amoxapine [Guide to Pharmacology:201]
  citalopram = citalopram [Guide to Pharmacology:7547]
  clomipramine = clomipramine [Guide to Pharmacology:2398]
  dapoxetine = dapoxetine [Guide to Pharmacology:7901]
  desipramine = desipramine [Guide to Pharmacology:2399]
  desvenlafaxine = desvenlafaxine [Guide to Pharmacology:7158]
  dosulepin = dosulepin [Guide to Pharmacology:7549]
  doxepin = doxepin [Guide to Pharmacology:1225]
  duloxetine = duloxetine [Guide to Pharmacology:202]
  escitalopram = escitalopram [Guide to Pharmacology:7177]
  fluoxetine = fluoxetine [Guide to Pharmacology:203]
  U-23000 = fluvoxamine [Guide to Pharmacology:7189]
  imipramine = imipramine [Guide to Pharmacology:357]
  levomilnacipran = levomilnacipran [Guide to Pharmacology:7435]
  lofepramine = lofepramine [Guide to Pharmacology:7551]
  milnacipran = milnacipran [Guide to Pharmacology:7436]
  BMY-13754 = nefazodone [Guide to Pharmacology:7247]
  nortriptyline = nortriptyline [Guide to Pharmacology:2404]
  paroxetine = paroxetine [Guide to Pharmacology:4790]
  protriptyline = protriptyline [Guide to Pharmacology:7285]
  sertraline = sertraline [Guide to Pharmacology:4798]
  trimipramine = trimipramine [Guide to Pharmacology:7317]
  venlafaxine = venlafaxine [Guide to Pharmacology:7321]
  vilazodone = vilazodone [Guide to Pharmacology:7427]
  Lu AA21004 = vortioxetine [Guide to Pharmacology:7351]
  SLC6A4:TCAs and SSRIs = complex of SLC6A4, TCAs, SSRIs
Evidence (PubMed): 8863842, 11357798, 17690258, 14552650, 1646793, 24121440

Genes (sub-pathways included) (3): ALDH2, MAOA, SLC6A4

Name of the pathway: Clearance of seratonin
Reactome R-HSA-380615

Parent pathway: Neurotransmitter clearance
Sub-pathways:
- Metabolism of serotonin

Serotonergic neurotransmission affects a wide range of behaviors, from food intake and reproductive activity, to sensory processing and motor activity, to cognition and emotion. One such key regulator is the serotonin transporter (5-HTT), which is observed to remove serotonin released into the synaptic cleft.